A KEGG ortholog group

[Functional classification]
* KEGG Orthology (KO) > Not Included in Pathway or Brite > Unclassified: metabolism > Enzymes with EC numbers
* Enzymes > 1. Oxidoreductases > 1.17  Acting on CH or CH2 groups > 1.17.8  With a flavin as acceptor > 1.17.8.1  this ortholog

Name of this ortholog: hydroxysqualene dehydroxylase
KEGG ortholog K21677
Symbol: hpnE
EC: 1.17.8.1

[References]
* Pan JJ et al. Biosynthesis of Squalene from Farnesyl Diphosphate in Bacteria: Three Steps Catalyzed by Three Enzymes. ACS Cent Sci 1:77-82 (2015) doi:10.1021/acscentsci.5b00115
